Blasche2021 - Metabolic cooperation and spatiotemporal niche partitioning in a kefir microbial community (BioModels MODEL2204300001): genome-scale metabolic model of a member of a kefir microbial community
Publication: PMID 33398099
Model of a microbial species involved in the kefir community. The model has been generated with the tool CarveMe.

The model has 1831 reactions, 1289 metabolites and 724 genes. Metabolites by compartment: cytosol 816, periplasm 270, extracellular space 203.

Subsystems (reactions, genes):
- Reactions with no subsystem: 1102, 542
- Transport reactions: 531, 192
- Exchange and demand reactions: 198, 0

Biomass reaction Biomass reaction: 0.000215957 10-Formyltetrahydrofolate + 0.497466 L-Alanine + 0.000215957 S-Adenosyl-L-methionine + 0.286451 L-Arginine + 0.233442 L-Asparagine + 0.233442 L-Aspartate + 52.4155 ATP + 0.00504062 Calcium + 0.00504062 Chloride + 0.000557809 Coenzyme A + 9.68419e-05 Co2+ + 0.129292 CTP + 0.000686609 Cu2+ + 0.0886878 L-Cysteine + 0.0253397 DATP + 0.0261638 DCTP + 0.0261638 DGTP + 0.0253397 DTTP + 0.000215957 Flavin adenine dinucleotide oxidized + 0.00650293 Fe2+ + 0.00756142 Fe3+ + 0.254849 L-Glutamine + 0.254849 L-Glutamate + 0.59329 Glycine + 0.208303 GTP + 47.0666 H2O + 0.0917461 L-Histidine + 0.281354 L-Isoleucine + 0.189029 Potassium + 0.436303 L-Leucine + 0.332324 L-Lysine + 0.148832 L-Methionine + 0.00840103 Magnesium + 0.000215957 5,10-Methylenetetrahydrofolate + 0.000669178 Mn2+ + 9.68419e-05 Menaquinol 8 + 0.00177318 Nicotinamide adenine dinucleotide + 0.000432883 Nicotinamide adenine dinucleotide phosphate + 0.179414 L-Phenylalanine + 0.214074 L-Proline + 0.000215957 Pyridoxal 5'-phosphate + 0.000215957 Riboflavin + 0.208977 L-Serine + 0.004201 Sulfate + 0.000215957 5,6,7,8-Tetrahydrofolate + 0.000215957 Thiamine diphosphate + 0.245675 L-Threonine + 0.0550478 L-Tryptophan + 0.133541 L-Tyrosine + 0.0968419 Undecaprenyl-diphospho-N-acetylmuramoyl-(N-acetylglucosamine)-L-ala-D-glu-meso-2,6-diaminopimeloyl-D-ala-D-ala + 0.139553 UTP + 0.409798 L-Valine + 0.000330231 Zinc => 52.2462 ADP + 52.2462 H+ + 52.242 Phosphate + 0.749462 Diphosphate